Automatic matches of the figure's words to Homo sapiens gene names (unchecked): GSDMA, GSDMB, GSDMD, GSDME, CAPS, GZMB, GZMA, PJVK

Caption: Gasdermin-related functions in infectious and non-infectious diseases and cancer. Infectious diseases. During infections, GSDM-mediated pyroptosis is, in general, beneficial for the host because it leads to successful pathogens eradication by mediating innate immune cell recruitment, NET- and MET-osis. However, under some circumstances, detrimental pyroptosis occurs which causes unwarranted and permanent tissue damage. Non-infectious diseases. GSDMA and GSDMB polymorphisms are associated with asthma susceptibility, bronchial hyperresponsiveness, and increased risk of multiple sclerosis. GSDMD and GSDME mediate pyroptosis and cytokine release associated with many immune-mediated inflammatory diseases such as Cryopyrin-associated periodic syndrome (CAPS), Familial Mediterranean fever (FMF), rheumatoid arthritis, and type 1 diabetes. PJVK-deficiency triggers excessive generation of reactive oxygen species (ROS), which cause hearing impairment due to cell death of auditory cells and sensory neurons. Cancer. GSDMA reduces the growth of gastric cancer cells by promoting apoptosis. On the other hand, GSDMB overexpression has been linked to metastatic and invasive properties of breast cancer cells. Tumor-infiltrating immune cells (i.e., M1 macrophages, CD8+ T cells, and NK cells) promote cell death of cancer cells via a mechanism mediated by the granzyme-GSDMB/D/E pathway.
Paper: Gasdermins: New Therapeutic Targets in Host Defense, Inflammatory Diseases, and Cancer. Laura Magnani, et al. Front Immunol. 2022;13:898298. PMC9285118, F2
Pathway figure: Gasdermins: New Therapeutic Targets in Host Defense, Inflammatory Diseases, and Cancer
